Organism: Bacillus cereus (strain AH187)

Sub-pathway: protein N(6)-(lipoyl)lysine from octanoyl-[acyl-carrier-protein]
Member: Lipoyl synthase, gene lipA (BCAH187_A5114), UniProt B7HUW3, EC 2.8.1.8
  [[Fe-S] cluster scaffold protein carrying a second [4Fe-4S](2+) cluster] + N(6)-octanoyl-L-lysyl-[protein] + 2 oxidized [2Fe-2S]-[ferredoxin] + 2 S-adenosyl-L-methionine + 4 H(+) = [[Fe-S] cluster scaffold protein] + N(6)-[(R)-dihydrolipoyl]-L-lysyl-[protein] + 4 Fe(3+) + 2 hydrogen sulfide + 2 5'-deoxyadenosine + 2 L-methionine + 2 reduced [2Fe-2S]-[ferredoxin] [RHEA:16585]
  Cofactors: [4Fe-4S] cluster
  Location: Cytoplasm
  Evidence for the pathway: by sequence model

Pathway: protein lipoylation via endogenous pathway (protein modification) in Bacillus cereus (strain AH187).
